A lipid-related gene of Caenorhabditis elegans (LIPID MAPS Proteome Database).

EC Number: 1.11.1.9;
Catalytic Activity: 2 glutathione + H(2)O(2) = glutathione disulfide + 2 H(2)O.
Function: May constitute a glutathione peroxidase-like protective system against oxidative stresses
Function: May constitute a glutathione peroxidase-like protective system against oxidative stresses. {ECO:0000250}.
Similarity: Belongs to the glutathione peroxidase family
Similarity: Belongs to the glutathione peroxidase family. {ECO:0000305}.
Subcellular Location: Cytoplasm .
Subcellular Location: Cytoplasm {ECO:0000305}.
KEGG pathways: Arachidonic acid metabolism; Glutathione metabolism
Reactome pathways: Arachidonic acid metabolism; Metabolism; Metabolism of lipids and lipoproteins; Synthesis of 12-eicosatetraenoic acid derivatives; Synthesis of 5-eicosatetraenoic acids
GO function: glutathione peroxidase activity (IEA); phospholipid-hydroperoxide glutathione peroxidase activity (IMP)
GO process: innate immune response (IEP); oxidation-reduction process (IMP); regulation of peptide transport (IMP); response to oxidative stress (IEA)
GO component: cytoplasm (IEA)
Domains: Glutathione peroxidase; Glutathione peroxidase active site; Glutathione peroxidase conserved site; Thioredoxin-like fold

The entry described above is F26E4.12, Protein F26E4.12 (Caenorhabditis elegans).